ypuF
Bacillus subtilis 168, DBTBS 4.1

Genes
Genes Synonyms Direction Genome position Function COG ID
ypuF
+ 2426867..2427391 COG1547S

Operon evidence: Genome analysis
Reference: Genbank L09228

Promoters

No Data

Terminator

Terminator sequence Absolute position Position from stop codon Free energy [kcal/mol] Downstream of
AAAAAAAGCAGAGACTGATCACAGCCTCTGCTTAATTATTGTATGAAATG
     >>>>>>>>>>>>    <<<<<<<<<<<<
2427379..2427406
-12..15
-16.6
ypuF
